Tyrosine biosynthesis
Saccharomyces cerevisiae pathway, WikiPathways WP538
Classified as: classic metabolic pathway; tyrosine biosynthetic pathway

Biosynthesis of the aromatic amino acids tyrosine, phenylalanine, and tryptophan proceeds via a common pathway to chorismate, at which point the pathway branches (yeastgenome S000070200, pubmed:1943992). One branch proceeds to tyrosine and phenylalanine, and the other to tryptophan (yeastgenome S000070200). The series of reactions to chorismate, called the shikimate pathway, and the series of reactions from chorismate to tryptophan have been found to be common to all eukaryotes and prokaryotes studied thus far (pubmed:1943992). In contrast, there appears to be two separate routes for tyrosine and phenylalanine biosynthesis from chorismate, only one of which has been found in S. cerevisiae (pubmed:1943992). S. cerevisiae, similar to E. coli, synthesize tyrosine and phenylalanine via the intermediate 4-hydroxyphenylpyruvate and phenylpyruvate, respectively, whereas some other organisms synthesize them via arogenate (pubmed:1943992). Aromatic amino acid biosynthesis in S. cerevisiae is controlled by a combination of feedback inhibition, activation of enzyme activity, and regulation of enzyme synthesis (yeastgenome S000070200, pubmed:1943992). The carbon flow through the pathways is regulated primarily at the initial step and the branching points by the terminal end-products. The initial step of chorismate biosynthesis can be catalyzed by two isoenzymes Aro3p or Aro4p, whereby Aro3p is inhibited by phenylalanine, and Aro4p by tyrosine (yeastgenome S000070200, pubmed:1943992). The first step in the phenylalanine-tyrosine branch is feedback inhibited by tyrosine and activated by tryptophan, and the first step in the tryptophan branch is feedback inhibited by tryptophan (pubmed:1943992). The transcriptional activator GCN4 regulates most of the genes encoding for the aromatic amino acid biosynthetic enzymes; however, no GCN4 regulation was found for TYR1 of the tyrosine branch, ARO7 of the tyrosine and phenylalanine branch or TRP1 of the tryptophan branch (pubmed:1943992). 

Source: SGD pathways

Interactions:
- chorismate => prephenate (catalysed by ARO7)
- prephenate + NADP => 3-(4-hydroxyphenyl)pyruvate + (NADPH, CO₂) (catalysed by TYR1)
- 3-(4-hydroxyphenyl)pyruvate <=> L-tyrosine (also taking part, side not shown in the drawing: L-Glutamate, 2-oxoglutarate; catalysed by ARO8)
- 3-(4-hydroxyphenyl)pyruvate <=> L-tyrosine (also taking part, side not shown in the drawing: Pyruvate, L-alanine; catalysed by ARO9)

Genes and proteins (4): TYR1, ARO9, ARO7, ARO8

Metabolites: L-tyrosine, NADPH, NADP, chorismate, 3-(4-hydroxyphenyl)pyruvate, CO₂, Pyruvate, prephenate, L-alanine, L-Glutamate, 2-oxoglutarate

References:
- Braus GH (1991) Aromatic amino acid biosynthesis in the yeast Saccharomyces cerevisiae: a model system for the regulation of a eukaryotic biosynthetic pathway. Microbiol Rev. PMID 1943992
- Urrestarazu A et al. (1998) Phenylalanine- and tyrosine-auxotrophic mutants of Saccharomyces cerevisiae impaired in transamination. Mol Gen Genet. PMID 9491082
- tyrosine biosynthesis YeastPathways. URL https://pathway.yeastgenome.org/YEAST/NEW-IMAGE?type=PATHWAY&object=PWY3O-4120